Regulon: SoxR regulon
Organism: Pseudomonas mendocina ymp
Source: RegPrecise 3
Regulator type: Transcription factor
Regulation mode: activator (repressor)
Size: 2 genes in 2 operons
Method: comparative genomics reconstruction; positions are relative to the first gene's start codon
Biological process: Superoxide stress response
Effector: Paraquat
Regulator family: MerR
Regulator locus tag: Pmen_1341
Regulog: SoxR - Pseudomonadaceae

Regulated operons:
Operon PF03358
  Site: ACCTTAAGTTAAGTTGAGGT at -63 (score 6.6)
  PF03358 (Pmen_1342): NADPH-dependent FMN reductase
Operon soxR
  Site: ACCTCAACTTAACTTAAGGT at -35 (score 6.6)
  soxR (Pmen_1341): Redox-sensitive transcriptional activator, MerR family
